Epdr1 (MGI:MGI:2145369)
GO-CAM causal activity model. Organism: Mus musculus.

Other statements:
- Epdr1 (located in lysosome) [direct assay: PMID 16954209]